Opioid proopiomelanocortin pathway
Source: PANTHER, through Pathway Commons. Organism: Homo sapiens.
Genes (36): ADCY1, ADCY2, ADCY3, ADCY4, ADCY5, ADCY6, ADCY7, ADCY8, ADCY9, GNAI1, GNAI2, GNAI3, GNAO1, GNB1, GNB2, GNB3, GNB4, GNB5, GNG10, GNG12, GNG2, GNG3, GNG4, GNG5, GNG7, GNG8, GNGT2, OPRD1, POMC, PRKACA, PRKACB, PRKACG, PRKAR1A, PRKAR1B, PRKAR2A, PRKAR2B
Small molecules (3): 3',5'-cyclic AMP; ATP(4-); GTP(4-)
These relations were computed from reaction records, so a cited paper may support only one of the underlying steps.

Network:
- GTP(4-) affects ADCY2, ADCY7.
- Each of ADCY1, ADCY2, ADCY4, ADCY5, ADCY6, ADCY7, ADCY8, ADCY9 changes the state of PRKACA, PRKACB, PRKACG [PMID 1677768, 2001286, 2114169, 3104109, 6328915, 7589461 and 20 more]; PRKAR1A, PRKAR1B, PRKAR2A, PRKAR2B [PMID 1677768, 2001286, 2114169, 3104109, 6328915, 7589461 and 23 more].
- ADCY3 changes the state of PRKACA, PRKACB, PRKACG [PMID 1677768, 2001286, 2114169, 3104109, 6328915, 7589461 and 21 more]; PRKAR1A, PRKAR1B, PRKAR2A, PRKAR2B [PMID 1677768, 2001286, 2114169, 3104109, 6328915, 7589461 and 24 more].
- Each of GNAI1, GNAI2, GNAI3, GNAO1 changes the state of ADCY2, ADCY7 [PMID 2551506, 7476905, 11040035].
- Each of GNB1, GNB2, GNB3, GNB4, GNB5, GNG10, GNG12, GNG2, GNG3, GNG4, GNG5, GNG7, GNG8, GNGT2 changes the state of ADCY2, ADCY7.
- ATP(4-) is consumed under control of ADCY1, ADCY4, ADCY5, ADCY6, ADCY7, ADCY9 [PMID 1427768, 1677768, 2001286, 2114169, 3104109, 6328915 and 32 more]; ADCY2, ADCY8 [PMID 1677768, 2001286, 2114169, 3104109, 6328915, 7589461 and 19 more]; ADCY3 [PMID 1427768, 1677768, 2001286, 2114169, 3104109, 6328915 and 33 more].
- ATP(4-) is used to produce 3',5'-cyclic AMP.
- Each of ADCY1, ADCY2, ADCY3, ADCY4, ADCY6, ADCY7, ADCY8, ADCY9 controls production of 3',5'-cyclic AMP [PMID 7814360, 12834807, 14734786].
- ADCY5 controls production of 3',5'-cyclic AMP [PMID 7814360, 12834807, 14734786, 15521361].
- Found in complexes with one another: GNAI1, OPRD1, POMC.
- Found in complexes with one another: GNAI2, OPRD1, POMC.
- Found in complexes with one another: GNAI3, OPRD1, POMC.
- Found in complexes with one another: GNAO1, OPRD1, POMC.
- Found in complexes with one another: GNB1, OPRD1, POMC.
- Found in complexes with one another: GNB2, OPRD1, POMC.
- Found in complexes with one another: GNB3, OPRD1, POMC.
- Found in complexes with one another: GNB4, OPRD1, POMC.
- Found in complexes with one another: GNB5, OPRD1, POMC.
- Found in complexes with one another: GNG10, OPRD1, POMC.
- Found in complexes with one another: GNG12, OPRD1, POMC.
- Found in complexes with one another: GNG2, OPRD1, POMC.
- Found in complexes with one another: GNG3, OPRD1, POMC.
- Found in complexes with one another: GNG4, OPRD1, POMC.
- Found in complexes with one another: GNG5, OPRD1, POMC.
- Found in complexes with one another: GNG7, OPRD1, POMC.
- Found in complexes with one another: GNG8, OPRD1, POMC.
- Found in complexes with one another: GNGT2, OPRD1, POMC.